Pathway figure: The PCP and Wnt pathways act in parallel to establish coordinated hair cell polarity and orientation in the neuromast
Paper: PCP and Wnt pathway components act in parallel during zebrafish mechanosensory hair cell orientation. Joaquin Navajas Acedo, et al. Nat Commun. 2019;10:3993. PMC6728366, Fig. 7
Text mining of the figure suggests these Homo sapiens genes: WNT11, VANGL2, GPC4

Caption: The PCP and Wnt pathways act in parallel to establish coordinated hair cell polarity and orientation in the neuromast. Model of how the PCP signaling genes Vangl2 and Scrib are required to establish individual polarity in the hair cells (left part of the box), while the Wnt pathway members Wnt11 (Wnt11f1), Gpc4 and Fzd7a/7b interact to establish coordinated support cell alignment (right part of the box) in primII-derived neuromasts. The coordinated alignment of support cells, which we assume have normal polarity because coordinated alignment is not disrupted in PCP signaling mutants, then dictates the individual hair cell orientation
